Metabolic Profile and Performance Responses of Ranunculus asiaticus L. Hybrids as Affected by Light Quality of Photoperiodic Lighting
Metabolic Profile and Performance Responses of Ranunculus asiaticus L. Hybrids as Affected by Light Quality of Photoperiodic Lighting. Petronia Carillo, et al. Front Plant Sci. 2020;11:597823. PMC7727310, F4

Pathway map summarizing the effect of growth stage (flowering) and photoperiodic lighting treatments: NL, NL + photoperiodic lighting with fluorescence light (FL), NL + photoperiodic lighting with LEDs R:FR 3:1 (R:FR 3:1), and NL + photoperiodic lighting with LEDs R:FR 1:3 (R:FR 1:3), on leaves and tuberous roots of the two hybrids MBO (A) and MDR (B) of Ranunculus asiaticus L. The heat map results were calculated as Logarithm base 1.5 (Log1.5) of single values/total average values and visualized using a false-color scale, with red indicating an increase and blue a decrease. The significant ratios were indicated in the squares.
